Pathway figure: Heme synthetic pathway
Paper: HO-1 Overexpression and Underexpression: Clinical Implications. George S. Drummond, et al. Arch Biochem Biophys. ;673:108073-108073. PMC6748652, F2

Caption: Heme synthetic pathway. The rate-limiting synthetic enzymes are believed to be ALA synthase and, in part, porphobilinogen deaminase (PBGD). Both enzymes exist in adipocytes and in erythroid and non-erythroid forms. In non-erythroid cells such as liver, kidney, heart, ALA synthase essentially plays a housekeeping role, maintaining intracellular heme levels. High levels of heme thus repress the synthesis of ALA synthase while stimulating heme degradation through the induction of HO-1[, ]. In the origin of hematopoietic-derived cells such as adipocyte and erythroid cells, heme is essential for cellular proliferation and differentiation, and increase ALA synthase mRNA levels and enzyme activity. Further, excess heme enhances the synthesis of globin mRNA []. An iron-binding element has been located on the 5′ untranslated region of the erythroid type cells ALA synthase, so it is possible that the enzyme is actually regulated by intracellular levels of iron. Thus, an increase in heme may induce HO-1, increasing the levels of free iron which in turn stimulate the formation of adipocyte ALA synthase mRNA and adipocyte during differentiation.
